Curated chemical-gene interactions, Comparative Toxicogenomics Database
Organism: Rattus norvegicus

Interactions in context:
- the compound inhibits the reaction [Carrageenan results in increased secretion of IL1B protein] (PMID 17320857)
- the compound inhibits the reaction [Carrageenan results in increased secretion of TNF protein] (PMID 17320857)

Compound: budlein A (MeSH C520233)
